4-(5-benzo(1,3)dioxol-5-yl-4-pyridin-2-yl-1H-imidazol-2-yl)benzamide (part 103 of 119)
Homo sapiens, Comparative Toxicogenomics Database, MeSH C459179

- [NOG protein co-treated with trichostatin A co-treated with dorsomorphin co-treated with 4-(5-benzo(1,3)dioxol-5-yl-4-pyridin-2-yl-1H-imidazol-2-yl)benzamide] results in increased expression of PTEN mRNA (PMID 27188386)
- [NOG protein co-treated with trichostatin A co-treated with dorsomorphin co-treated with 4-(5-benzo(1,3)dioxol-5-yl-4-pyridin-2-yl-1H-imidazol-2-yl)benzamide] results in increased expression of PTN mRNA (PMID 27188386)
- [NOG protein co-treated with trichostatin A co-treated with dorsomorphin co-treated with 4-(5-benzo(1,3)dioxol-5-yl-4-pyridin-2-yl-1H-imidazol-2-yl)benzamide] results in increased expression of PTPRE mRNA (PMID 27188386)
- [NOG protein co-treated with trichostatin A co-treated with dorsomorphin co-treated with 4-(5-benzo(1,3)dioxol-5-yl-4-pyridin-2-yl-1H-imidazol-2-yl)benzamide] results in increased expression of PWWP2B mRNA (PMID 27188386)
- [NOG protein co-treated with trichostatin A co-treated with dorsomorphin co-treated with 4-(5-benzo(1,3)dioxol-5-yl-4-pyridin-2-yl-1H-imidazol-2-yl)benzamide] results in increased expression of PYGL mRNA (PMID 27188386)
- [NOG protein co-treated with trichostatin A co-treated with dorsomorphin co-treated with 4-(5-benzo(1,3)dioxol-5-yl-4-pyridin-2-yl-1H-imidazol-2-yl)benzamide] results in increased expression of QKI mRNA (PMID 27188386)
- [NOG protein co-treated with trichostatin A co-treated with dorsomorphin co-treated with 4-(5-benzo(1,3)dioxol-5-yl-4-pyridin-2-yl-1H-imidazol-2-yl)benzamide] results in increased expression of RAB11FIP4 mRNA (PMID 27188386)
- [NOG protein co-treated with trichostatin A co-treated with dorsomorphin co-treated with 4-(5-benzo(1,3)dioxol-5-yl-4-pyridin-2-yl-1H-imidazol-2-yl)benzamide] results in increased expression of RAB13 mRNA (PMID 27188386)
- [NOG protein co-treated with trichostatin A co-treated with dorsomorphin co-treated with 4-(5-benzo(1,3)dioxol-5-yl-4-pyridin-2-yl-1H-imidazol-2-yl)benzamide] results in increased expression of RAB20 mRNA (PMID 27188386)
- [NOG protein co-treated with trichostatin A co-treated with dorsomorphin co-treated with 4-(5-benzo(1,3)dioxol-5-yl-4-pyridin-2-yl-1H-imidazol-2-yl)benzamide] results in increased expression of RAB25 mRNA (PMID 27188386)
- [NOG protein co-treated with trichostatin A co-treated with dorsomorphin co-treated with 4-(5-benzo(1,3)dioxol-5-yl-4-pyridin-2-yl-1H-imidazol-2-yl)benzamide] results in increased expression of RAB31 mRNA (PMID 27188386)
- [NOG protein co-treated with trichostatin A co-treated with dorsomorphin co-treated with 4-(5-benzo(1,3)dioxol-5-yl-4-pyridin-2-yl-1H-imidazol-2-yl)benzamide] results in increased expression of RAB3C mRNA (PMID 27188386)
- [NOG protein co-treated with trichostatin A co-treated with dorsomorphin co-treated with 4-(5-benzo(1,3)dioxol-5-yl-4-pyridin-2-yl-1H-imidazol-2-yl)benzamide] results in increased expression of RAB3GAP2 mRNA (PMID 27188386)
- [NOG protein co-treated with trichostatin A co-treated with dorsomorphin co-treated with 4-(5-benzo(1,3)dioxol-5-yl-4-pyridin-2-yl-1H-imidazol-2-yl)benzamide] results in increased expression of RABGAP1L mRNA (PMID 27188386)
- [NOG protein co-treated with trichostatin A co-treated with dorsomorphin co-treated with 4-(5-benzo(1,3)dioxol-5-yl-4-pyridin-2-yl-1H-imidazol-2-yl)benzamide] results in increased expression of RADX mRNA (PMID 27188386)
- [NOG protein co-treated with trichostatin A co-treated with dorsomorphin co-treated with 4-(5-benzo(1,3)dioxol-5-yl-4-pyridin-2-yl-1H-imidazol-2-yl)benzamide] results in increased expression of RASA3 mRNA (PMID 27188386)
- [NOG protein co-treated with trichostatin A co-treated with dorsomorphin co-treated with 4-(5-benzo(1,3)dioxol-5-yl-4-pyridin-2-yl-1H-imidazol-2-yl)benzamide] results in increased expression of RASEF mRNA (PMID 27188386)
- [NOG protein co-treated with trichostatin A co-treated with dorsomorphin co-treated with 4-(5-benzo(1,3)dioxol-5-yl-4-pyridin-2-yl-1H-imidazol-2-yl)benzamide] results in increased expression of RASGRP1 mRNA (PMID 27188386)
- [NOG protein co-treated with trichostatin A co-treated with dorsomorphin co-treated with 4-(5-benzo(1,3)dioxol-5-yl-4-pyridin-2-yl-1H-imidazol-2-yl)benzamide] results in increased expression of RASL12 mRNA (PMID 27188386)
- [NOG protein co-treated with trichostatin A co-treated with dorsomorphin co-treated with 4-(5-benzo(1,3)dioxol-5-yl-4-pyridin-2-yl-1H-imidazol-2-yl)benzamide] results in increased expression of RASSF3 mRNA (PMID 27188386)
- [NOG protein co-treated with trichostatin A co-treated with dorsomorphin co-treated with 4-(5-benzo(1,3)dioxol-5-yl-4-pyridin-2-yl-1H-imidazol-2-yl)benzamide] results in increased expression of RBFOX1 mRNA (PMID 27188386)
- [NOG protein co-treated with trichostatin A co-treated with dorsomorphin co-treated with 4-(5-benzo(1,3)dioxol-5-yl-4-pyridin-2-yl-1H-imidazol-2-yl)benzamide] results in increased expression of RBMS3 mRNA (PMID 27188386)
- [NOG protein co-treated with trichostatin A co-treated with dorsomorphin co-treated with 4-(5-benzo(1,3)dioxol-5-yl-4-pyridin-2-yl-1H-imidazol-2-yl)benzamide] results in increased expression of RBP1 mRNA (PMID 27188386)
- [NOG protein co-treated with trichostatin A co-treated with dorsomorphin co-treated with 4-(5-benzo(1,3)dioxol-5-yl-4-pyridin-2-yl-1H-imidazol-2-yl)benzamide] results in increased expression of RBPMS2 mRNA (PMID 27188386)
- [NOG protein co-treated with trichostatin A co-treated with dorsomorphin co-treated with 4-(5-benzo(1,3)dioxol-5-yl-4-pyridin-2-yl-1H-imidazol-2-yl)benzamide] results in increased expression of RCAN1 mRNA (PMID 27188386)
- [NOG protein co-treated with trichostatin A co-treated with dorsomorphin co-treated with 4-(5-benzo(1,3)dioxol-5-yl-4-pyridin-2-yl-1H-imidazol-2-yl)benzamide] results in increased expression of REEP5 mRNA (PMID 27188386)
- [NOG protein co-treated with trichostatin A co-treated with dorsomorphin co-treated with 4-(5-benzo(1,3)dioxol-5-yl-4-pyridin-2-yl-1H-imidazol-2-yl)benzamide] results in increased expression of RELL1 mRNA (PMID 27188386)
- [NOG protein co-treated with trichostatin A co-treated with dorsomorphin co-treated with 4-(5-benzo(1,3)dioxol-5-yl-4-pyridin-2-yl-1H-imidazol-2-yl)benzamide] results in increased expression of RELN mRNA (PMID 27188386)
- [NOG protein co-treated with trichostatin A co-treated with dorsomorphin co-treated with 4-(5-benzo(1,3)dioxol-5-yl-4-pyridin-2-yl-1H-imidazol-2-yl)benzamide] results in increased expression of RFTN2 mRNA (PMID 27188386)
- [NOG protein co-treated with trichostatin A co-treated with dorsomorphin co-treated with 4-(5-benzo(1,3)dioxol-5-yl-4-pyridin-2-yl-1H-imidazol-2-yl)benzamide] results in increased expression of RFX4 mRNA (PMID 27188386)
- [NOG protein co-treated with trichostatin A co-treated with dorsomorphin co-treated with 4-(5-benzo(1,3)dioxol-5-yl-4-pyridin-2-yl-1H-imidazol-2-yl)benzamide] results in increased expression of RGS5 mRNA (PMID 27188386)
- [NOG protein co-treated with trichostatin A co-treated with dorsomorphin co-treated with 4-(5-benzo(1,3)dioxol-5-yl-4-pyridin-2-yl-1H-imidazol-2-yl)benzamide] results in increased expression of RHBDF1 mRNA (PMID 27188386)
- [NOG protein co-treated with trichostatin A co-treated with dorsomorphin co-treated with 4-(5-benzo(1,3)dioxol-5-yl-4-pyridin-2-yl-1H-imidazol-2-yl)benzamide] results in increased expression of RHOB mRNA (PMID 27188386)
- [NOG protein co-treated with trichostatin A co-treated with dorsomorphin co-treated with 4-(5-benzo(1,3)dioxol-5-yl-4-pyridin-2-yl-1H-imidazol-2-yl)benzamide] results in increased expression of RHOBTB3 mRNA (PMID 27188386)
- [NOG protein co-treated with trichostatin A co-treated with dorsomorphin co-treated with 4-(5-benzo(1,3)dioxol-5-yl-4-pyridin-2-yl-1H-imidazol-2-yl)benzamide] results in increased expression of RHOJ mRNA (PMID 27188386)
- [NOG protein co-treated with trichostatin A co-treated with dorsomorphin co-treated with 4-(5-benzo(1,3)dioxol-5-yl-4-pyridin-2-yl-1H-imidazol-2-yl)benzamide] results in increased expression of RHOQ mRNA (PMID 27188386)
- [NOG protein co-treated with trichostatin A co-treated with dorsomorphin co-treated with 4-(5-benzo(1,3)dioxol-5-yl-4-pyridin-2-yl-1H-imidazol-2-yl)benzamide] results in increased expression of RIMS1 mRNA (PMID 27188386)
- [NOG protein co-treated with trichostatin A co-treated with dorsomorphin co-treated with 4-(5-benzo(1,3)dioxol-5-yl-4-pyridin-2-yl-1H-imidazol-2-yl)benzamide] results in increased expression of RIMS2 mRNA (PMID 27188386)
- [NOG protein co-treated with trichostatin A co-treated with dorsomorphin co-treated with 4-(5-benzo(1,3)dioxol-5-yl-4-pyridin-2-yl-1H-imidazol-2-yl)benzamide] results in increased expression of RIOX2 mRNA (PMID 27188386)
- [NOG protein co-treated with trichostatin A co-treated with dorsomorphin co-treated with 4-(5-benzo(1,3)dioxol-5-yl-4-pyridin-2-yl-1H-imidazol-2-yl)benzamide] results in increased expression of RIPK4 mRNA (PMID 27188386)
- [NOG protein co-treated with trichostatin A co-treated with dorsomorphin co-treated with 4-(5-benzo(1,3)dioxol-5-yl-4-pyridin-2-yl-1H-imidazol-2-yl)benzamide] results in increased expression of RND3 mRNA (PMID 27188386)
- [NOG protein co-treated with trichostatin A co-treated with dorsomorphin co-treated with 4-(5-benzo(1,3)dioxol-5-yl-4-pyridin-2-yl-1H-imidazol-2-yl)benzamide] results in increased expression of RNF43 mRNA (PMID 27188386)
- [NOG protein co-treated with trichostatin A co-treated with dorsomorphin co-treated with 4-(5-benzo(1,3)dioxol-5-yl-4-pyridin-2-yl-1H-imidazol-2-yl)benzamide] results in increased expression of ROR1 mRNA (PMID 27188386)
- [NOG protein co-treated with trichostatin A co-treated with dorsomorphin co-treated with 4-(5-benzo(1,3)dioxol-5-yl-4-pyridin-2-yl-1H-imidazol-2-yl)benzamide] results in increased expression of ROR2 mRNA (PMID 27188386)
- [NOG protein co-treated with trichostatin A co-treated with dorsomorphin co-treated with 4-(5-benzo(1,3)dioxol-5-yl-4-pyridin-2-yl-1H-imidazol-2-yl)benzamide] results in increased expression of RPL22L1 mRNA (PMID 27188386)
- [NOG protein co-treated with trichostatin A co-treated with dorsomorphin co-treated with 4-(5-benzo(1,3)dioxol-5-yl-4-pyridin-2-yl-1H-imidazol-2-yl)benzamide] results in increased expression of RPS24 mRNA (PMID 27188386)
- [NOG protein co-treated with trichostatin A co-treated with dorsomorphin co-treated with 4-(5-benzo(1,3)dioxol-5-yl-4-pyridin-2-yl-1H-imidazol-2-yl)benzamide] results in increased expression of RPS27 mRNA (PMID 27188386)
- [NOG protein co-treated with trichostatin A co-treated with dorsomorphin co-treated with 4-(5-benzo(1,3)dioxol-5-yl-4-pyridin-2-yl-1H-imidazol-2-yl)benzamide] results in increased expression of RPS6KA5 mRNA (PMID 27188386)
- [NOG protein co-treated with trichostatin A co-treated with dorsomorphin co-treated with 4-(5-benzo(1,3)dioxol-5-yl-4-pyridin-2-yl-1H-imidazol-2-yl)benzamide] results in increased expression of RRBP1 mRNA (PMID 27188386)
- [NOG protein co-treated with trichostatin A co-treated with dorsomorphin co-treated with 4-(5-benzo(1,3)dioxol-5-yl-4-pyridin-2-yl-1H-imidazol-2-yl)benzamide] results in increased expression of RREB1 mRNA (PMID 27188386)
- [NOG protein co-treated with trichostatin A co-treated with dorsomorphin co-treated with 4-(5-benzo(1,3)dioxol-5-yl-4-pyridin-2-yl-1H-imidazol-2-yl)benzamide] results in increased expression of RRS1 mRNA (PMID 27188386)
- [NOG protein co-treated with trichostatin A co-treated with dorsomorphin co-treated with 4-(5-benzo(1,3)dioxol-5-yl-4-pyridin-2-yl-1H-imidazol-2-yl)benzamide] results in increased expression of RUNX1T1 mRNA (PMID 27188386)
- [NOG protein co-treated with trichostatin A co-treated with dorsomorphin co-treated with 4-(5-benzo(1,3)dioxol-5-yl-4-pyridin-2-yl-1H-imidazol-2-yl)benzamide] results in increased expression of S100A10 mRNA (PMID 27188386)
- [NOG protein co-treated with trichostatin A co-treated with dorsomorphin co-treated with 4-(5-benzo(1,3)dioxol-5-yl-4-pyridin-2-yl-1H-imidazol-2-yl)benzamide] results in increased expression of S100A11 mRNA (PMID 27188386)
- [NOG protein co-treated with trichostatin A co-treated with dorsomorphin co-treated with 4-(5-benzo(1,3)dioxol-5-yl-4-pyridin-2-yl-1H-imidazol-2-yl)benzamide] results in increased expression of S100A6 mRNA (PMID 27188386)
- [NOG protein co-treated with trichostatin A co-treated with dorsomorphin co-treated with 4-(5-benzo(1,3)dioxol-5-yl-4-pyridin-2-yl-1H-imidazol-2-yl)benzamide] results in increased expression of S100B mRNA (PMID 27188386)
- [NOG protein co-treated with trichostatin A co-treated with dorsomorphin co-treated with 4-(5-benzo(1,3)dioxol-5-yl-4-pyridin-2-yl-1H-imidazol-2-yl)benzamide] results in increased expression of SAMD4A mRNA (PMID 27188386)
- [NOG protein co-treated with trichostatin A co-treated with dorsomorphin co-treated with 4-(5-benzo(1,3)dioxol-5-yl-4-pyridin-2-yl-1H-imidazol-2-yl)benzamide] results in increased expression of SAR1B mRNA (PMID 27188386)
- [NOG protein co-treated with trichostatin A co-treated with dorsomorphin co-treated with 4-(5-benzo(1,3)dioxol-5-yl-4-pyridin-2-yl-1H-imidazol-2-yl)benzamide] results in increased expression of SAT1 mRNA (PMID 27188386)
- [NOG protein co-treated with trichostatin A co-treated with dorsomorphin co-treated with 4-(5-benzo(1,3)dioxol-5-yl-4-pyridin-2-yl-1H-imidazol-2-yl)benzamide] results in increased expression of SBF2 mRNA (PMID 27188386)
- [NOG protein co-treated with trichostatin A co-treated with dorsomorphin co-treated with 4-(5-benzo(1,3)dioxol-5-yl-4-pyridin-2-yl-1H-imidazol-2-yl)benzamide] results in increased expression of SCFD2 mRNA (PMID 27188386)
- [NOG protein co-treated with trichostatin A co-treated with dorsomorphin co-treated with 4-(5-benzo(1,3)dioxol-5-yl-4-pyridin-2-yl-1H-imidazol-2-yl)benzamide] results in increased expression of SCGB3A2 mRNA (PMID 27188386)
- [NOG protein co-treated with trichostatin A co-treated with dorsomorphin co-treated with 4-(5-benzo(1,3)dioxol-5-yl-4-pyridin-2-yl-1H-imidazol-2-yl)benzamide] results in increased expression of SCML1 mRNA (PMID 27188386)
- [NOG protein co-treated with trichostatin A co-treated with dorsomorphin co-treated with 4-(5-benzo(1,3)dioxol-5-yl-4-pyridin-2-yl-1H-imidazol-2-yl)benzamide] results in increased expression of SCN1A mRNA (PMID 27188386)
- [NOG protein co-treated with trichostatin A co-treated with dorsomorphin co-treated with 4-(5-benzo(1,3)dioxol-5-yl-4-pyridin-2-yl-1H-imidazol-2-yl)benzamide] results in increased expression of SCN4B mRNA (PMID 27188386)
- [NOG protein co-treated with trichostatin A co-treated with dorsomorphin co-treated with 4-(5-benzo(1,3)dioxol-5-yl-4-pyridin-2-yl-1H-imidazol-2-yl)benzamide] results in increased expression of SCNN1A mRNA (PMID 27188386)
- [NOG protein co-treated with trichostatin A co-treated with dorsomorphin co-treated with 4-(5-benzo(1,3)dioxol-5-yl-4-pyridin-2-yl-1H-imidazol-2-yl)benzamide] results in increased expression of SCRG1 mRNA (PMID 27188386)
- [NOG protein co-treated with trichostatin A co-treated with dorsomorphin co-treated with 4-(5-benzo(1,3)dioxol-5-yl-4-pyridin-2-yl-1H-imidazol-2-yl)benzamide] results in increased expression of SDC4 mRNA (PMID 27188386)
- [NOG protein co-treated with trichostatin A co-treated with dorsomorphin co-treated with 4-(5-benzo(1,3)dioxol-5-yl-4-pyridin-2-yl-1H-imidazol-2-yl)benzamide] results in increased expression of SEC24D mRNA (PMID 27188386)
- [NOG protein co-treated with trichostatin A co-treated with dorsomorphin co-treated with 4-(5-benzo(1,3)dioxol-5-yl-4-pyridin-2-yl-1H-imidazol-2-yl)benzamide] results in increased expression of SELENOP mRNA (PMID 27188386)
- [NOG protein co-treated with trichostatin A co-treated with dorsomorphin co-treated with 4-(5-benzo(1,3)dioxol-5-yl-4-pyridin-2-yl-1H-imidazol-2-yl)benzamide] results in increased expression of SEMA3C mRNA (PMID 27188386)
- [NOG protein co-treated with trichostatin A co-treated with dorsomorphin co-treated with 4-(5-benzo(1,3)dioxol-5-yl-4-pyridin-2-yl-1H-imidazol-2-yl)benzamide] results in increased expression of SEMA3E mRNA (PMID 27188386)
- [NOG protein co-treated with trichostatin A co-treated with dorsomorphin co-treated with 4-(5-benzo(1,3)dioxol-5-yl-4-pyridin-2-yl-1H-imidazol-2-yl)benzamide] results in increased expression of SEPTIN6 mRNA (PMID 27188386)
- [NOG protein co-treated with trichostatin A co-treated with dorsomorphin co-treated with 4-(5-benzo(1,3)dioxol-5-yl-4-pyridin-2-yl-1H-imidazol-2-yl)benzamide] results in increased expression of SERPINB9 mRNA (PMID 27188386)
- [NOG protein co-treated with trichostatin A co-treated with dorsomorphin co-treated with 4-(5-benzo(1,3)dioxol-5-yl-4-pyridin-2-yl-1H-imidazol-2-yl)benzamide] results in increased expression of SETD5 mRNA (PMID 27188386)
- [NOG protein co-treated with trichostatin A co-treated with dorsomorphin co-treated with 4-(5-benzo(1,3)dioxol-5-yl-4-pyridin-2-yl-1H-imidazol-2-yl)benzamide] results in increased expression of SETD7 mRNA (PMID 27188386)
- [NOG protein co-treated with trichostatin A co-treated with dorsomorphin co-treated with 4-(5-benzo(1,3)dioxol-5-yl-4-pyridin-2-yl-1H-imidazol-2-yl)benzamide] results in increased expression of SEZ6 mRNA (PMID 27188386)
- [NOG protein co-treated with trichostatin A co-treated with dorsomorphin co-treated with 4-(5-benzo(1,3)dioxol-5-yl-4-pyridin-2-yl-1H-imidazol-2-yl)benzamide] results in increased expression of SFMBT2 mRNA (PMID 27188386)
- [NOG protein co-treated with trichostatin A co-treated with dorsomorphin co-treated with 4-(5-benzo(1,3)dioxol-5-yl-4-pyridin-2-yl-1H-imidazol-2-yl)benzamide] results in increased expression of SFN mRNA (PMID 27188386)
- [NOG protein co-treated with trichostatin A co-treated with dorsomorphin co-treated with 4-(5-benzo(1,3)dioxol-5-yl-4-pyridin-2-yl-1H-imidazol-2-yl)benzamide] results in increased expression of SGK1 mRNA (PMID 27188386)
- [NOG protein co-treated with trichostatin A co-treated with dorsomorphin co-treated with 4-(5-benzo(1,3)dioxol-5-yl-4-pyridin-2-yl-1H-imidazol-2-yl)benzamide] results in increased expression of SGK3 mRNA (PMID 27188386)
- [NOG protein co-treated with trichostatin A co-treated with dorsomorphin co-treated with 4-(5-benzo(1,3)dioxol-5-yl-4-pyridin-2-yl-1H-imidazol-2-yl)benzamide] results in increased expression of SGMS2 mRNA (PMID 27188386)
- [NOG protein co-treated with trichostatin A co-treated with dorsomorphin co-treated with 4-(5-benzo(1,3)dioxol-5-yl-4-pyridin-2-yl-1H-imidazol-2-yl)benzamide] results in increased expression of SGPP1 mRNA (PMID 27188386)
- [NOG protein co-treated with trichostatin A co-treated with dorsomorphin co-treated with 4-(5-benzo(1,3)dioxol-5-yl-4-pyridin-2-yl-1H-imidazol-2-yl)benzamide] results in increased expression of SH3KBP1 mRNA (PMID 27188386)
- [NOG protein co-treated with trichostatin A co-treated with dorsomorphin co-treated with 4-(5-benzo(1,3)dioxol-5-yl-4-pyridin-2-yl-1H-imidazol-2-yl)benzamide] results in increased expression of SH3PXD2A mRNA (PMID 27188386)
- [NOG protein co-treated with trichostatin A co-treated with dorsomorphin co-treated with 4-(5-benzo(1,3)dioxol-5-yl-4-pyridin-2-yl-1H-imidazol-2-yl)benzamide] results in increased expression of SH3YL1 mRNA (PMID 27188386)
- [NOG protein co-treated with trichostatin A co-treated with dorsomorphin co-treated with 4-(5-benzo(1,3)dioxol-5-yl-4-pyridin-2-yl-1H-imidazol-2-yl)benzamide] results in increased expression of SHANK2 mRNA (PMID 27188386)
- [NOG protein co-treated with trichostatin A co-treated with dorsomorphin co-treated with 4-(5-benzo(1,3)dioxol-5-yl-4-pyridin-2-yl-1H-imidazol-2-yl)benzamide] results in increased expression of SHC1 mRNA (PMID 27188386)
- [NOG protein co-treated with trichostatin A co-treated with dorsomorphin co-treated with 4-(5-benzo(1,3)dioxol-5-yl-4-pyridin-2-yl-1H-imidazol-2-yl)benzamide] results in increased expression of SIX1 mRNA (PMID 27188386)
- [NOG protein co-treated with trichostatin A co-treated with dorsomorphin co-treated with 4-(5-benzo(1,3)dioxol-5-yl-4-pyridin-2-yl-1H-imidazol-2-yl)benzamide] results in increased expression of SKAP2 mRNA (PMID 27188386)
- [NOG protein co-treated with trichostatin A co-treated with dorsomorphin co-treated with 4-(5-benzo(1,3)dioxol-5-yl-4-pyridin-2-yl-1H-imidazol-2-yl)benzamide] results in increased expression of SLC16A1 mRNA (PMID 27188386)
- [NOG protein co-treated with trichostatin A co-treated with dorsomorphin co-treated with 4-(5-benzo(1,3)dioxol-5-yl-4-pyridin-2-yl-1H-imidazol-2-yl)benzamide] results in increased expression of SLC16A3 mRNA (PMID 27188386)
- [NOG protein co-treated with trichostatin A co-treated with dorsomorphin co-treated with 4-(5-benzo(1,3)dioxol-5-yl-4-pyridin-2-yl-1H-imidazol-2-yl)benzamide] results in increased expression of SLC16A4 mRNA (PMID 27188386)
- [NOG protein co-treated with trichostatin A co-treated with dorsomorphin co-treated with 4-(5-benzo(1,3)dioxol-5-yl-4-pyridin-2-yl-1H-imidazol-2-yl)benzamide] results in increased expression of SLC16A7 mRNA (PMID 27188386)
- [NOG protein co-treated with trichostatin A co-treated with dorsomorphin co-treated with 4-(5-benzo(1,3)dioxol-5-yl-4-pyridin-2-yl-1H-imidazol-2-yl)benzamide] results in increased expression of SLC18B1 mRNA (PMID 27188386)
- [NOG protein co-treated with trichostatin A co-treated with dorsomorphin co-treated with 4-(5-benzo(1,3)dioxol-5-yl-4-pyridin-2-yl-1H-imidazol-2-yl)benzamide] results in increased expression of SLC1A3 mRNA (PMID 27188386)
- [NOG protein co-treated with trichostatin A co-treated with dorsomorphin co-treated with 4-(5-benzo(1,3)dioxol-5-yl-4-pyridin-2-yl-1H-imidazol-2-yl)benzamide] results in increased expression of SLC22A15 mRNA (PMID 27188386)
- [NOG protein co-treated with trichostatin A co-treated with dorsomorphin co-treated with 4-(5-benzo(1,3)dioxol-5-yl-4-pyridin-2-yl-1H-imidazol-2-yl)benzamide] results in increased expression of SLC23A2 mRNA (PMID 27188386)
- [NOG protein co-treated with trichostatin A co-treated with dorsomorphin co-treated with 4-(5-benzo(1,3)dioxol-5-yl-4-pyridin-2-yl-1H-imidazol-2-yl)benzamide] results in increased expression of SLC27A6 mRNA (PMID 27188386)
- [NOG protein co-treated with trichostatin A co-treated with dorsomorphin co-treated with 4-(5-benzo(1,3)dioxol-5-yl-4-pyridin-2-yl-1H-imidazol-2-yl)benzamide] results in increased expression of SLC2A13 mRNA (PMID 27188386)
- [NOG protein co-treated with trichostatin A co-treated with dorsomorphin co-treated with 4-(5-benzo(1,3)dioxol-5-yl-4-pyridin-2-yl-1H-imidazol-2-yl)benzamide] results in increased expression of SLC2A3 mRNA (PMID 27188386)
- [NOG protein co-treated with trichostatin A co-treated with dorsomorphin co-treated with 4-(5-benzo(1,3)dioxol-5-yl-4-pyridin-2-yl-1H-imidazol-2-yl)benzamide] results in increased expression of SLC30A10 mRNA (PMID 27188386)
- [NOG protein co-treated with trichostatin A co-treated with dorsomorphin co-treated with 4-(5-benzo(1,3)dioxol-5-yl-4-pyridin-2-yl-1H-imidazol-2-yl)benzamide] results in increased expression of SLC35F2 mRNA (PMID 27188386)
- [NOG protein co-treated with trichostatin A co-treated with dorsomorphin co-treated with 4-(5-benzo(1,3)dioxol-5-yl-4-pyridin-2-yl-1H-imidazol-2-yl)benzamide] results in increased expression of SLC39A8 mRNA (PMID 27188386)
- [NOG protein co-treated with trichostatin A co-treated with dorsomorphin co-treated with 4-(5-benzo(1,3)dioxol-5-yl-4-pyridin-2-yl-1H-imidazol-2-yl)benzamide] results in increased expression of SLC40A1 mRNA (PMID 27188386)
- [NOG protein co-treated with trichostatin A co-treated with dorsomorphin co-treated with 4-(5-benzo(1,3)dioxol-5-yl-4-pyridin-2-yl-1H-imidazol-2-yl)benzamide] results in increased expression of SLC44A5 mRNA (PMID 27188386)
- [NOG protein co-treated with trichostatin A co-treated with dorsomorphin co-treated with 4-(5-benzo(1,3)dioxol-5-yl-4-pyridin-2-yl-1H-imidazol-2-yl)benzamide] results in increased expression of SLC5A3 mRNA (PMID 27188386)
- [NOG protein co-treated with trichostatin A co-treated with dorsomorphin co-treated with 4-(5-benzo(1,3)dioxol-5-yl-4-pyridin-2-yl-1H-imidazol-2-yl)benzamide] results in increased expression of SLC6A6 mRNA (PMID 27188386)
- [NOG protein co-treated with trichostatin A co-treated with dorsomorphin co-treated with 4-(5-benzo(1,3)dioxol-5-yl-4-pyridin-2-yl-1H-imidazol-2-yl)benzamide] results in increased expression of SLC7A11 mRNA (PMID 27188386)
- [NOG protein co-treated with trichostatin A co-treated with dorsomorphin co-treated with 4-(5-benzo(1,3)dioxol-5-yl-4-pyridin-2-yl-1H-imidazol-2-yl)benzamide] results in increased expression of SLC7A2 mRNA (PMID 27188386)
- [NOG protein co-treated with trichostatin A co-treated with dorsomorphin co-treated with 4-(5-benzo(1,3)dioxol-5-yl-4-pyridin-2-yl-1H-imidazol-2-yl)benzamide] results in increased expression of SLC7A5 mRNA (PMID 27188386)
- [NOG protein co-treated with trichostatin A co-treated with dorsomorphin co-treated with 4-(5-benzo(1,3)dioxol-5-yl-4-pyridin-2-yl-1H-imidazol-2-yl)benzamide] results in increased expression of SLCO4C1 mRNA (PMID 27188386)
- [NOG protein co-treated with trichostatin A co-treated with dorsomorphin co-treated with 4-(5-benzo(1,3)dioxol-5-yl-4-pyridin-2-yl-1H-imidazol-2-yl)benzamide] results in increased expression of SLCO6A1 mRNA (PMID 27188386)
- [NOG protein co-treated with trichostatin A co-treated with dorsomorphin co-treated with 4-(5-benzo(1,3)dioxol-5-yl-4-pyridin-2-yl-1H-imidazol-2-yl)benzamide] results in increased expression of SLF2 mRNA (PMID 27188386)
- [NOG protein co-treated with trichostatin A co-treated with dorsomorphin co-treated with 4-(5-benzo(1,3)dioxol-5-yl-4-pyridin-2-yl-1H-imidazol-2-yl)benzamide] results in increased expression of SLFN12 mRNA (PMID 27188386)
- [NOG protein co-treated with trichostatin A co-treated with dorsomorphin co-treated with 4-(5-benzo(1,3)dioxol-5-yl-4-pyridin-2-yl-1H-imidazol-2-yl)benzamide] results in increased expression of SLFN5 mRNA (PMID 27188386)
- [NOG protein co-treated with trichostatin A co-treated with dorsomorphin co-treated with 4-(5-benzo(1,3)dioxol-5-yl-4-pyridin-2-yl-1H-imidazol-2-yl)benzamide] results in increased expression of SLIT1 mRNA (PMID 27188386)
- [NOG protein co-treated with trichostatin A co-treated with dorsomorphin co-treated with 4-(5-benzo(1,3)dioxol-5-yl-4-pyridin-2-yl-1H-imidazol-2-yl)benzamide] results in increased expression of SLIT2 mRNA (PMID 27188386)
- [NOG protein co-treated with trichostatin A co-treated with dorsomorphin co-treated with 4-(5-benzo(1,3)dioxol-5-yl-4-pyridin-2-yl-1H-imidazol-2-yl)benzamide] results in increased expression of SLITRK6 mRNA (PMID 27188386)
- [NOG protein co-treated with trichostatin A co-treated with dorsomorphin co-treated with 4-(5-benzo(1,3)dioxol-5-yl-4-pyridin-2-yl-1H-imidazol-2-yl)benzamide] results in increased expression of SMAD4 mRNA (PMID 27188386)
- [NOG protein co-treated with trichostatin A co-treated with dorsomorphin co-treated with 4-(5-benzo(1,3)dioxol-5-yl-4-pyridin-2-yl-1H-imidazol-2-yl)benzamide] results in increased expression of SMAD7 mRNA (PMID 27188386)
- [NOG protein co-treated with trichostatin A co-treated with dorsomorphin co-treated with 4-(5-benzo(1,3)dioxol-5-yl-4-pyridin-2-yl-1H-imidazol-2-yl)benzamide] results in increased expression of SMARCA2 mRNA (PMID 27188386)
- [NOG protein co-treated with trichostatin A co-treated with dorsomorphin co-treated with 4-(5-benzo(1,3)dioxol-5-yl-4-pyridin-2-yl-1H-imidazol-2-yl)benzamide] results in increased expression of SMG1P5 mRNA (PMID 27188386)
- [NOG protein co-treated with trichostatin A co-treated with dorsomorphin co-treated with 4-(5-benzo(1,3)dioxol-5-yl-4-pyridin-2-yl-1H-imidazol-2-yl)benzamide] results in increased expression of SMIM8 mRNA (PMID 27188386)
- [NOG protein co-treated with trichostatin A co-treated with dorsomorphin co-treated with 4-(5-benzo(1,3)dioxol-5-yl-4-pyridin-2-yl-1H-imidazol-2-yl)benzamide] results in increased expression of SMPDL3A mRNA (PMID 27188386)
- [NOG protein co-treated with trichostatin A co-treated with dorsomorphin co-treated with 4-(5-benzo(1,3)dioxol-5-yl-4-pyridin-2-yl-1H-imidazol-2-yl)benzamide] results in increased expression of SMYD2 mRNA (PMID 27188386)
- [NOG protein co-treated with trichostatin A co-treated with dorsomorphin co-treated with 4-(5-benzo(1,3)dioxol-5-yl-4-pyridin-2-yl-1H-imidazol-2-yl)benzamide] results in increased expression of SNAI2 mRNA (PMID 27188386)
- [NOG protein co-treated with trichostatin A co-treated with dorsomorphin co-treated with 4-(5-benzo(1,3)dioxol-5-yl-4-pyridin-2-yl-1H-imidazol-2-yl)benzamide] results in increased expression of SNAP25 mRNA (PMID 27188386)
- [NOG protein co-treated with trichostatin A co-treated with dorsomorphin co-treated with 4-(5-benzo(1,3)dioxol-5-yl-4-pyridin-2-yl-1H-imidazol-2-yl)benzamide] results in increased expression of SNHG4 mRNA (PMID 27188386)
- [NOG protein co-treated with trichostatin A co-treated with dorsomorphin co-treated with 4-(5-benzo(1,3)dioxol-5-yl-4-pyridin-2-yl-1H-imidazol-2-yl)benzamide] results in increased expression of SNHG8 mRNA (PMID 27188386)
- [NOG protein co-treated with trichostatin A co-treated with dorsomorphin co-treated with 4-(5-benzo(1,3)dioxol-5-yl-4-pyridin-2-yl-1H-imidazol-2-yl)benzamide] results in increased expression of SNORA21 mRNA (PMID 27188386)
- [NOG protein co-treated with trichostatin A co-treated with dorsomorphin co-treated with 4-(5-benzo(1,3)dioxol-5-yl-4-pyridin-2-yl-1H-imidazol-2-yl)benzamide] results in increased expression of SNRPA1 mRNA (PMID 27188386)
- [NOG protein co-treated with trichostatin A co-treated with dorsomorphin co-treated with 4-(5-benzo(1,3)dioxol-5-yl-4-pyridin-2-yl-1H-imidazol-2-yl)benzamide] results in increased expression of SNRPN mRNA (PMID 27188386)
- [NOG protein co-treated with trichostatin A co-treated with dorsomorphin co-treated with 4-(5-benzo(1,3)dioxol-5-yl-4-pyridin-2-yl-1H-imidazol-2-yl)benzamide] results in increased expression of SNX18 mRNA (PMID 27188386)
